Receptor: S1PR4
Organism: Homo sapiens
Protein name: Sphingosine 1-phosphate receptor 4

Ligands in cell-cell communication lists:
- GNAI2 (Guanine nucleotide-binding protein G(i) subunit alpha-2): listed by CellTalkDB, EMBRACE (via LIANA), LIANA consensus, LRdb, OmniPath ligrecextra, Ramilowski 2015, iTALK; putative; PMID 32196115
- Sphingosine 1-phosphate: listed by MEBOCOST, MetaLinksDB; metabolite receptor; metabolite activation; metabolite binding; score 990
- ACER1 (Alkaline ceramidase 1): listed by Pavlicev 2017
- ACER2 (Alkaline ceramidase 2): listed by Pavlicev 2017
- ACER3 (Alkaline ceramidase 3): listed by Pavlicev 2017
- AGT (Angiotensinogen): listed by NicheNet v1; predicted
- APLN (Apelin): listed by NicheNet v1; predicted
- ASAH1 (Acid ceramidase): listed by Pavlicev 2017
- ASAH2 (Neutral ceramidase): listed by Pavlicev 2017
- ASAH2B (Putative inactive neutral ceramidase B): listed by Pavlicev 2017
- C5 (Complement C5): listed by NicheNet v1; predicted
- CCL19 (C-C motif chemokine 19): listed by NicheNet v1; predicted
- CCL20 (C-C motif chemokine 20): listed by NicheNet v1; predicted
- CCL21 (C-C motif chemokine 21): listed by NicheNet v1; predicted
- CCL25 (C-C motif chemokine 25): listed by NicheNet v1; predicted
- CCL27 (C-C motif chemokine 27): listed by NicheNet v1; predicted
- CCL28 (C-C motif chemokine 28): listed by NicheNet v1; predicted
- CCL5 (C-C motif chemokine 5): listed by NicheNet v1; predicted
- CORT (Cortistatin): listed by NicheNet v1; predicted
- CXCL10 (C-X-C motif chemokine 10): listed by NicheNet v1; predicted
- CXCL11 (C-X-C motif chemokine 11): listed by NicheNet v1; predicted
- CXCL12 (Stromal cell-derived factor 1): listed by NicheNet v1; predicted
- CXCL13 (C-X-C motif chemokine 13): listed by NicheNet v1; predicted
- CXCL16 (C-X-C motif chemokine 16): listed by NicheNet v1; predicted
- CXCL2 (C-X-C motif chemokine 2): listed by NicheNet v1; predicted
- CXCL3 (C-X-C motif chemokine 3): listed by NicheNet v1; predicted
- CXCL5 (C-X-C motif chemokine 5): listed by NicheNet v1; predicted
- CXCL6 (C-X-C motif chemokine 6): listed by NicheNet v1; predicted
- CXCL9 (C-X-C motif chemokine 9): listed by NicheNet v1; predicted
- ENPP2 (Autotaxin): listed by Pavlicev 2017
- GAL (Galanin peptides): listed by NicheNet v1; predicted
- INSL5 (Insulin-like peptide INSL5): listed by NicheNet v1; predicted
- NPY (Pro-neuropeptide Y): listed by NicheNet v1; predicted
- PDYN (Proenkephalin-B): listed by NicheNet v1; predicted
- PENK (Proenkephalin-A): listed by NicheNet v1; predicted
- PF4 (Platelet factor 4): listed by NicheNet v1; predicted
- PMCH (Pro-MCH): listed by NicheNet v1; predicted
- PNOC (Prepronociceptin): listed by NicheNet v1; predicted
- POMC (Pro-opiomelanocortin): listed by NicheNet v1; predicted
- PPBP (Platelet basic protein): listed by NicheNet v1; predicted
- PPY (Pancreatic polypeptide prohormone): listed by NicheNet v1; predicted
- PYY (Peptide YY): listed by NicheNet v1; predicted
- RLN3 (Relaxin-3): listed by NicheNet v1; predicted
- SAA1 (Serum amyloid A-1 protein): listed by NicheNet v1; predicted
- SST (Somatostatin): listed by NicheNet v1; predicted
- Sphinganine 1-phosphate: listed by MetaLinksDB; metabolite activation; score 838